SynGO synapse annotation of Napepld
Organism: Mus musculus
Type: Gene Ontology causal activity model
Rationale: Figure 1: NAPEPLD antibody specificity validation using knockout mice. Figure 2: immunogold EM imaging of the ventromedial nucleus of the hypothalamus showed NAPEPLD particles at the plasma membrane of both pre- and post-synapses. Labeling was also observed inside the neuronal profiles (Fig. 2f), frequently associated with intracellular organelles such as the smooth endoplasmic reticulum (Fig. 2c).. Experimental description: M&M: "Six wild-type C57BL/6 N female mice (3-5 month old) were used in this study." antibody: polyclonal guinea-pig anti-NAPE-PLD antibody (4 μg/ml, Frontier Science co. Ltd, Shinko-nishi, Ishikari, Hokkaido, Japan) "Specificity of the NAPE-PLD immunostaining was assessed by the positive control in the hippocampus and in hippocampus of NAPE-PLD knock-out mice. ... Furthermore, the specificity of the NAPE-PLD antibody has also been confirmed in previous studies (Nyilas et al. 2008; Puente et al. 2011)."

Annotated activities:
1. activity of Napepld [PMID 24346263]
   occurs in: postsynaptic membrane (part of hypothalamus) [PMID 24346263]

Gene products: Napepld